MNXR152606: 3-Hydroxyacyl ACP:CoA Transacylase

Reaction: (3R)-3-hydroxydodecanoyl-CoA (MNXM4926) + ACP (MNXM740696) = CoA (MNXM727276) + D-3-Hydroxydodecanoyl-[acp] (MNXM733306)
Not balanced or not checked.
Compounds:
- (3R)-3-hydroxydodecanoyl-CoA (MNXM4926; chebi:74276), C33H54N7O18P3S, charge -4, SMILES CCCCCCCCC[C@@H](O)CC(=O)SCCNC(=O)CCNC(=O)[C@H](O)C(C)(C)COP(=O)([O-])OP(=O)([O-])OC[C@H]1O[C@@H](N2C=NC3=C2N=CN=C3N)[C@H](O)[C@@H]1OP(=O)([O-])[O-]
- ACP (MNXM740696; seedM:cpd11493)
- CoA (MNXM727276; chebi:57287), C21H32N7O16P3S, charge -4, SMILES CC(C)(COP(=O)([O-])OP(=O)([O-])OC[C@H]1O[C@@H](N2C=NC3=C2N=CN=C3N)[C@H](O)[C@@H]1OP(=O)([O-])[O-])[C@@H](O)C(=O)NCCC(=O)NCCS
- D-3-Hydroxydodecanoyl-[acp] (MNXM733306; seedM:cpd11480)

The same reaction in each source database:
- ModelSEED rxn12753 (3-Hydroxyacyl ACP:CoA Transacylase; 3HAACOAT120): CoA + H+ + D-3-Hydroxydodecanoyl-[acp] = ACP + (R)-3-Hydroxydodecanoyl-CoA
